Organism: Pseudomonas aeruginosa PAO1
Location: Unknown
General function: oxidation-reduction process, metabolic process
Specific function: oxidoreductase activity, acting on the CH-CH group of donors, flavin adenine dinucleotide binding, acyl-CoA dehydrogenase activity

## Gene Ontology
Function: oxidoreductase activity, acting on the CH-CH group of donors; flavin adenine dinucleotide binding; acyl-CoA dehydrogenase activity
Process: oxidation-reduction process; metabolic process

Protein: hypothetical protein (PA2330)